iSFV_1184: penicillin breakdown
Organism: Shigella flexneri 5 str. 8401
2 reactions and 4 genes.

1. Penicillin transport via outer membrane porin
   Penicillin G [extracellular space] ⇌ Penicillin G [periplasm]
   Genes: phoE [SFV_0289] or ompF [SFV_0931] or ompN or ompC [SFV_2290]

2. 6 aminopenicillanic acid transport via outer membrane porin
   6 Aminopenicillanic acid [extracellular space] ⇌ 6 Aminopenicillanic acid [periplasm]
   Genes: phoE [SFV_0289] or ompF [SFV_0931] or ompN or ompC [SFV_2290]